# RhaR regulon

Organism: Sinorhizobium meliloti 1021
Source: RegPrecise 3
Regulator type: Transcription factor
Regulation mode: repressor
Size: 9 genes in 2 operons
Method: comparative genomics reconstruction; positions are relative to the first gene's start codon

Regulated operons:
Operon rhaEW-rhaI
  Sites: TCAATCA-(3)-TCAATCA at -155 (score 6); ATGAACG-(3)-TTGATCG at -114 (score 6.3); TTGATCG-(3)-TTGATTG at -104 (score 6.7)
  rhaEW (SMc02322): Rhamnulose-1-phosphate aldolase (EC 4.1.2.19) / Lactaldehyde dehydrogenase (EC 1.2.1.22)
  rhaI (SMc02321): L-rhamnose isomerase (EC 5.3.1.14)
Operon rhaR-rhaF-rhaG-rhaH-rhaJ-rhaM-rhaK
  Sites: TCAATCA-(3)-ACGATCA at -114 (score 6.4); ATGATTG-(3)-GTGATTG at -63 (score 5.8); GTGATTG-(3)-ATGCTCG at -53 (score 5.3)
  rhaR (SMc02323): Predicted transcriptional regulator for rhamnose utilization, DeoR family
  rhaF (SMc02324): L-rhamnose ABC transporter, periplasmic rhamnose-binding protein
  rhaG (SMc02325): L-rhamnose ABC transporter, duplicated ATP-binding component
  rhaH (SMc03000): L-rhamnose ABC transporter, permease component 1
  rhaJ (SMc03001): L-rhamnose ABC transporter, permease component 2
  rhaM (SMc03002): L-rhamnose mutarotase
  rhaK (SMc03003): putative rhamnulokinase

Biological process: Rhamnose utilization
Effector: Rhamnose
Regulator family: DeoR
Regulator locus tag: SMc02323
Regulog: RhaR - Rhizobiales
